Pathway: peptidoglycan recycling
Organism: Psychrobacter cryohalolentis (strain ATCC BAA-1226 / DSM 17306 / VKM B-2378 / K5)

Class: Cell wall biogenesis

Member: Anhydro-N-acetylmuramic acid kinase, gene anmK (Pcryo_2270), UniProt Q1Q8F6, EC 2.7.1.170
  1,6-anhydro-N-acetyl-beta-muramate + ATP + H2O = N-acetyl-D-muramate 6-phosphate + ADP + H(+) [RHEA:24952]
  Evidence for the pathway: by sequence model
